MNXR121863: reaction in the MetaNetX namespace

Reaction: gibberellin A14 + an oxidized flavin + H2O = gibberellin A14 aldehyde + a reduced flavin + O2
Not balanced or not checked.
Compounds:
- gibberellin A14 (MNXM3604; chebi:143961), C20H26O5, charge -2, SMILES C=C1C[C@]23C[C@H]1CC[C@H]2[C@]1(C)CC[C@H](O)[C@@](C)(C(=O)[O-])[C@H]1[C@@H]3C(=O)[O-]
- an oxidized flavin (MNXM729100; chebi:60531), C12H8N4O2*, charge -1, SMILES [*]N1C2=CC(C)=C(C)C=C2N=C2C(=O)[N-]C(=O)N=C21
- H2O (WATER; mnx:WATER), H2O, charge 0, SMILES [H]O[H]
- gibberellin A14 aldehyde (MNXM5767; chebi:143960), C20H27O4, charge -1, SMILES C=C1C[C@]23C[C@H]1CC[C@H]2[C@]1(C)CC[C@H](O)[C@@](C)(C(=O)[O-])[C@H]1[C@@H]3C=O
- a reduced flavin (MNXM728238; chebi:62787), C12H11N4O2*, charge 0, SMILES [*]N1C2=CC(C)=C(C)C=C2NC2=C1NC(=O)NC2=O
- O2 (MNXM735438; chebi:15379), O2, charge 0, SMILES O=O
EC numbers: 1.14.14

The same reaction in each source database:
- MetaCyc RXN-6549: gibberellin A14-aldehyde + a reduced [NADPH-hemoprotein reductase] + dioxygen => gibberellin A14 + an oxidized [NADPH-hemoprotein reductase] + H2O + H+
